MLXIPL (MLX interacting protein like)
Homo sapiens, OmniPath curated transcription factor targets

Targets, with the resources that list them (4):
- ACACA (acetyl-CoA carboxylase alpha): CollecTRI, ExTRI, NTNU.Curated, SIGNOR; PMID 15496471, 17716660, 20100709, 20139635, 21453770
- FAS (Fas cell surface death receptor): CollecTRI, GEREDB, SIGNOR; PMID 15496471, 16800817, 20416398
- ELOVL6 (ELOVL fatty acid elongase 6): CollecTRI, SIGNOR; PMID 27524233
- TXNIP (thioredoxin interacting protein): CollecTRI, DoRothEA, ExTRI, NTNU.Curated, TRRUST; PMID 19411249, 22194917, 22338092, 22382520, 22442301, 23803610, 24037087
